Category: P-TEFb complex subunits
Organism: Homo sapiens
Source: HGNC, mainclass

Members (6):
- CCNK, CCNT1, CCNT2, CDK9, HEXIM1, HEXIM2